# PDK2
Organism: Homo sapiens
Identifier: Q15119
Protein name: [Pyruvate dehydrogenase (acetyl-transferring)] kinase isozyme 2, mitochondrial

Regulation collected from pathway and interaction resources:
- PDK1 ([Pyruvate dehydrogenase (acetyl-transferring)] kinase isozyme 1, mitochondrial) acts on PDK2 [BioGRID, HINT, HPRD, PhosphoPoint, SPIKE; PMID 12573248, 26496610, 32707033, 33961781, 16189514]
- AKT1 (RAC-alpha serine/threonine-protein kinase) acts on PDK2 [HPRD, PhosphoPoint; PMID 10438924]
- SGK1 (Serine/threonine-protein kinase Sgk1) acts on PDK2 [HPRD, PhosphoPoint; PMID 10191262]
- Signalling regulators without a cited paper, each activates PDK2: NEK6 [Wang]
- FOXP3 (Forkhead box protein P3) regulates transcription of PDK2 [HTRIdb; PMID 20554955]
- PPARA (Peroxisome proliferator-activated receptor alpha) induces transcription of PDK2 [ExTRI, KEGG, NTNU.Curated; PMID 17669420]
- PPARG (Peroxisome proliferator-activated receptor gamma) represses transcription of PDK2 [TRRUST, DoRothEA confidence D; PMID 15955060]
- Transcription factors without a cited paper, each regulates transcription of PDK2: MYC [HOCOMOCO, JASPAR, RegNetwork, TRED, DoRothEA confidence C]
- Binding partners, no direction known: PDK2 [HINT, HPRD; PMID 32444142, 11483605, 11978179, 12816949]

Intercellular roles and location: intracellular, receptor